Organism: Homo sapiens

Causal relations, from stimulus to outcome:
RIT1 (GTP-binding protein Rit1) up-regulates the activity of BRAF by binding.
  Evidence (PMID 23791108; Mus musculus, NIH-3T3 cell): It is possible that RIT1 interacts with RAF1 and that gain-of-function mutations in RIT1 and RAF1 exert similar effects in heart development.

SHOC2 (Leucine-rich repeat protein SHOC-2) up-regulates the activity of PPP1CA by binding.
  Evidence (PMID 16630891; Homo sapiens, HEK-293 cell): Using a proteomics approach, we have identified a complex comprised of Shoc2/Sur-8 and the catalytic subunit of protein phosphatase 1 (PP1c) as a highly specific M-Ras effector. M-Ras targets Shoc2-PP1c to stimulate Raf activity by dephosphorylating the S259 inhibitory site

BRAF (Serine/threonine-protein kinase B-raf) down-regulates the activity of BRAF by phosphorylation at Ser467 (GQRIGSGsFGTVYKG), Ser465 (TVGQRIGsGSFGTVY), Ser614 (SHQFEQLsGSILWMA).
  Evidence (PMID 31929109; Homo sapiens): We previously identified that BRAFWT can autophosphorylate its P-loop (Ser-465/Ser-467) to inactivate itself in the absence of native substrate MEK
  Evidence (PMID 27345148; Homo sapiens, HEK-293T cell): The phosphorylation of S614 is mitogen inducible and the result of autophosphorylation. These data suggest that phosphorylation at this site is inhibitory, and part of the physiological shut-down mechanism of BRAF signalling.

BRAF up-regulates the activity of MEK1/2 (protein family) by phosphorylation.
  Evidence (PMID 21900390; Homo sapiens): BRAFV600E has been shown to initiate thyroid follicular cell transformation. The BRAFV600E mutation disrupts the hydrophobic interaction, enabling the BRAF kinase to fold into a catalytically active formation, resulting in an almost 500-fold increase in kinase activity. Mutant BRAF can dimerize and activate MEK without Ras activation.
  Evidence (PMID 8413257; in vitro): Raf-1 phosphorylation of MEK activated it, as judged by its ability to stimulate the phosphorylation of myelin basic protein by glutathione S-transferase-ERK1.
  Evidence (PMID 8131746; Mus musculus): Activation of mek family kinases requires phosphorylation of two conserved ser/thr residueserine residues 218 and 222 of human mek1 are the primary sites for phosphorylation by c-raf.

BRAF up-regulates MEK1/2 (protein family) by phosphorylation.
  Evidence (PMID 8668348; Homo sapiens): We show that, consequently, b-raf interacts with mek-1 and mek-2 with a better affinity than does c-raf-1, thus strengthening the notion that b-raf is a stronger mek activator than c-raf-l.

BRAF up-regulates the activity of ERK1/2 (protein family) (indirect).
  Evidence (PMID 21900390; Homo sapiens): RAF, a cytoplasmic serine-threonine protein kinase, is a member of the RAS-RAF-MEK-ERK cell-signaling pathway [also known as the MAP kinase (MAPK) pathway], and it plays an essential role in mediating cellular differentiation, proliferation, senescence, and survival in response to extracellular cues. Raf phosphorylates and activates MAP-ERK kinase (MEK), which phosphorylates and activates extracellular signal-regulated kinase (ERK).

PPP1CA (Serine/threonine-protein phosphatase PP1-alpha catalytic subunit) up-regulates the activity of BRAF by dephosphorylation.
  Evidence (PMID 29335436; Homo sapiens): To address whether PP1α activates B-Raf through these inhibitory sites, we made use of B-Raf protein mutants in which an individual inhibitory site, as well as all four sites (4A), were mutated to alanine. We confirmed that GST-B-Raf was phosphorylated by ERK2 in vitro xref , mainly on S151 and T753 (Fig.  xref ), and found that PP1α dephosphorylated B-Raf on both ERK phosphorylation sites (Fig.  xref ).

PPP1CA up-regulates the activity of RAF1 by dephosphorylation at Ser259 (SQRQRSTsTPNVHMV).
  Evidence (PMID 16630891; Homo sapiens): We have identified a complex comprised of Shoc2/Sur-8 and the catalytic subunit of protein phosphatase 1 (PP1c) as a highly specific M-Ras effector. M-Ras targets Shoc2-PP1c to stimulate Raf activity by dephosphorylating the S259 inhibitory site of Raf proteins

PPP1CA down-regulates ERK1/2 (protein family) by dephosphorylation.
  Evidence (PMID 12840032; Homo sapiens; inferred from 70% of family members): P-erk1/2 proteins were efficiently dephosphorylated in vitro by protein phosphatases 1 and 2a (pp1/2a) and mapk phosphatase 3 (mkp3). the dual specificity phosphatases that specifically dephosphorylate and inactivate the p-erk1/2 are called mapk phosphatases

RAF1 (RAF proto-oncogene serine/threonine-protein kinase) up-regulates the activity of MEK1/2 (protein family) by phosphorylation.
  Evidence (PMID 11018021; Homo sapiens, ovary): The best characterized Raf substrates are MEK1 and MEK2. The activation of MEK1/2 by Raf is required to mediate many of the cellular responses to Raf activation, suggesting that MEK1/2 are the dominant Raf effector proteins.

RAF1 up-regulates MEK1/2 (protein family) by phosphorylation.
  Evidence (PMID 11018021; Homo sapiens; Catalyzes the concomitant phosphorylation of a threonine and a tyrosine residue in a Thr-Glu-Tyr sequence located in MAP kinases.): The best characterized Raf substrates are MEK1 and MEK2. The activation of MEK1/2 by Raf is required to mediate many of the cellular responses to Raf activation, suggesting that MEK1/2 are the dominant Raf effector proteins.

RAF1 acts, with unknown effect, on RAF1 by phosphorylation at Thr268 (PNVHMVStTLPVDSR).
  Evidence (PMID 8349614; in vitro): Furthermore, we find that Thr268 is the predominant Raf-1 residue phosphorylated in in vitro autokinase assays.

RAF1 up-regulates the activity of RAF1 by phosphorylation at Ser621 (PKINRSAsEPSLHRA).
  Evidence (PMID 19595761; Chlorocebus aethiops): We show that phosphorylation of s621 turns over rapidly and is enriched in the activated pool of endogenous raf-1. The phosphorylation on this site can be mediated by raf-1 itself but also by other kinase(s)

ERK1/2 (protein family: MAPK3, MAPK1) down-regulates BRAF by phosphorylation at Thr401 (STTGLSAtPPASLPG).
  Evidence (PMID 21135229; Homo sapiens): We show that b-raf is a calcineurin substrate;among calcineurin target residues on b-raf is t401, a site of negative feedback phosphorylation by erk1/2. Blocking calcineurin activity in _ cells prevents dephosphorylation of b-raf t401 and decreases b-raf and erk1/2 activities.

ERK1/2 (protein family) down-regulates the activity of BRAF by phosphorylation at Ser151 (VARSNPKsPQKPIVR).
  Evidence (PMID 21478863; Homo sapiens, melanoma cell): We show that overactivation of the MAPK pathway, induced by the oncogenic Ras in melanoma, induces constitutive phosphorylation of BRAF on Ser151 by ERK, which inhibits NRAS-BRAF interaction

ERK1/2 (protein family) down-regulates the activity of MEK1/2 (protein family) by phosphorylation.
  Evidence (PMID 10567369; Homo sapiens, HEK-293 cell): An ERK2-binding site at the N terminus of MEK1 was reported to mediate their stable association. We examined the importance of this binding site in the feedback phosphorylation of mek1 on thr(292) and thr(386) by erk2
  Evidence (PMID 14993270; Chlorocebus aethiops, COS cell): We propose that activation of erk during adhesion creates a feedback system in which erk phosphorylates mek1 on t292, and this in turn blocks additional s298 phosphorylation in response to integrin signaling.

ERK1/2 (protein family) down-regulates RAF1 by phosphorylation at Ser301 (SSSPNNLsPTGWSQP).
  Evidence (PMID 9922370; Homo sapiens): Mapkerk1/2 is also able to phopshorylate the egf receptor, the ras exchange factor sos, mkkkraf1, and mkkmek1. The phosphorylation of each of these proteins by mapkerk1/2 is believed to reduce their catalytic activity
  Evidence (PMID 16407412; Homo sapiens): Using mass spectrometry, we identified raf-1 phosphorylation on three sp motif sites: s289/s296/s301. These sites were phosphorylated by extracellular signal-regulated kinase (erk)-1 in vitro, and their phosphorylation in vivo was dependent on endogenous erk activity. Functionally, erk-1 expression sustains raf-1 activation in a manner dependent on raf-1 phosphorylation on the identified sites, and s289/296/301a substitution markedly decreases the in vivo activity of raf-1 s259a.

ERK1/2 (protein family) down-regulates the activity of RAF1 by phosphorylation at Ser296 (SPSALSSsPNNLSPT), Ser289 (RSHSESAsPSALSSS).
  Evidence (PMID 15664191; Mus musculus): Here, we identify six residues of Raf-1 (S29, S43, S289, S296, S301, and S642) that become hyperphosphorylated in a manner coincident with Raf-1 inactivation.   Five of the identified sites are proline-directed targets of activated ERK, and phosphorylation of all six sites requires MEK signaling, indicating a negative feedback mechanism. Hyperphosphorylation of these six sites inhibits the Ras/Raf-1 interaction and desensitizes Raf-1 to additional stimuli. FLAG-Raf-1 phosphorylated by activated ERK2

ERK1/2 (protein family) up-regulates ELK1 by phosphorylation at Ser383 (IHFWSTLsPIAPRSP), Ser324 (RDLELPLsPSLLGGP), Thr336 (GGPGPERtPGSGSGS), Ser389 (LSPIAPRsPAKLSFQ), Ser422 (LSTPVVLsPGPQKP).
  Evidence (PMID 7618106; Homo sapiens): The tcf protein elk-1 is phosphorylated by the jnk and erk groups of mitogen-activated protein (map) kinases causing increased dna binding, ternary complex formation, and transcriptional activation
  Evidence (PMID 7889942; Homo sapiens): Erki phosphorylates five c-terminal sites in elk-i (s324, t336, s383, s389 and s422) with varying degrees of efficiency.

ERK1/2 (protein family) down-regulates the activity of SOS1 by phosphorylation at Ser1197 (KAYSPRYsISDRTSI), Ser1132 (TLPHGPRsASVSSIS), Ser1167 (ESAPAESsPSKIMSK).
  Evidence (PMID 20724475; Homo sapiens, lung, breast): ERK activation was sufficient for the SOS1 phosphorylation and resulting inhibition of EGF-induced Ras activation. This result also showed that SOS1 could be phosphorylated by ERK in the absence of association with EGFR at the plasma membrane, which is a phosphotyrosine-dependent process.
  Evidence (PMID 8816480; Chlorocebus aethiops, COS cell): In this report, we describe the identification of five map kinase sites (s-1137, s-1167, s-1178, s-1193, and s-1197) on hsos1Replacing the MAP kinase phosphorylation sites with alanine residues results in an increase in the binding affinity of Grb2 to hSos1

ERK1/2 (protein family) down-regulates EGFR by phosphorylation at Thr693 (RELVEPLtPSGEAPN).
  Evidence (PMID 10816576; Homo sapiens): It is likely that the map2 and ert kinases account for the phosphorylation of the egf receptor at thr669 (egf receptor (krel veplt669psgeapnqallr)) observed in cultured cells.Phosphorylation at ser-695 is partial and occurs only if thr-693 is phosphorylated. Phosphorylation at thr-678 and thr-693 by prkd1 inhibits egf-induced mapk8/jnk1 activation.

ERK1/2 (protein family) up-regulates the activity of ELK1 by phosphorylation.
  Evidence (PMID 23616010; Homo sapiens): Erk also undergoes rapid translocation into the nucleus, where it phosphorylates and activates a variety of transcription factor targets, including sp1, e2f, elk-1, and ap1.

ERK1/2 (protein family) up-regulates the activity of GAB1 by phosphorylation at Thr312 (ISYDIPPtPGNTYQI), Ser597 (VPMNPNLsSEDPNLF), Ser454 (YVPMNPNsPPRQHSS), Thr476 (EANYVPMtPGTFDFS).
  Evidence (PMID 15379552; Homo sapiens): Erk phosphorylation enhances hgf-dependent gab1/pi3k but inhibits egf-dependent gab1/pi3k association and activation implicates that mapk activation provides another specific regulatory mechanism which can result in divergent effects for distinct rtks.we identified four serine and two threonine residues that are phosphorylated by erk in vitro. Five of these phosphorylation sites (t312, s454, t476, s581, s597)

ERK1/2 (protein family) down-regulates SOS1 by phosphorylation at Ser1193 (QPTSKAYsPRYSISD), Ser1178 (IMSKHLDsPPAIPPR).
  Evidence (PMID 20724475; Homo sapiens): ERK activation was sufficient for the SOS1 phosphorylation and resulting inhibition of EGF-induced Ras activation. This result also showed that SOS1 could be phosphorylated by ERK in the absence of association with EGFR at the plasma membrane, which is a phosphotyrosine-dependent process.

MEK1/2 (protein family: MAP2K2, MAP2K1) up-regulates the activity of ERK1/2 (protein family) by phosphorylation.
  Evidence (PMID 11730323; Mus musculus): Raf proteins have been shown to phosphorylate and activate MAPKKs (MAP kinase kinases) called MEKs (MAPK or ERK kinases) which in turn phosphorylate and activate MAPKs (MAP kinases) called ERKs

MEK1/2 (protein family) down-regulates MEK1/2 (protein family) (indirect).
  Evidence (PMID 18481201; Homo sapiens): Pd98059, a specific inhibitor of mek in addition, immunoblot and immunostaining analysis revealed that phosphorylation of erk was increased by treatment with sb203580;whereas pd98059 increased the phosphorylation of p38, which implies a seesaw-like balance between erk and p38 phosphorylation.

MEK1/2 (protein family) up-regulates ERK1/2 (protein family) by phosphorylation.
  Evidence (PMID 11971971; Homo sapiens): Mapk1 is phosphorylated by map2k1/mek1 and map2k2/mek2 on thr-185 and tyr-187 in response to external stimuli like insulin or ngf. Both phosphorylations are required for activity.

EGFR (Epidermal growth factor receptor) up-regulates the activity of EGFR by phosphorylation at Tyr1092 (TFLPVPEyINQSVPK), Tyr1069 (EDSFLQRySSDPTGA), Tyr1016 (DVVDADEyLIPQQGF), Tyr1110 (GSVQNPVyHNQPLNP), Tyr1172 (ISLDNPDyQQDFFPK), Tyr1197 (STAENAEyLRVAPQS), Tyr869 (LGAEEKEyHAEGGKV).
  Evidence (PMID 16122376; Mus musculus, 32D cell; Dimerization mediated by a beta hairpin, which protudes from the S1 domains of each ligand bound monomer): EGFR possesses three major and two minor tyrosine autophosphorylation sites located at Y1068, Y1148, Y1173, and at Y992 and Y1086 respectively. In addition, EGFR Y1114 is preceded by glutamic acid (Figure 1), which should be preferred by the EGFR kinase as indicated in previous work
  Evidence (PMID 10653583; Homo sapiens, HeLa cell; Dimerization mediated by a beta hairpin, which protudes from the S1 domains of each ligand bound monomer): After binding of epidermal growth factor (EGF), the EGF receptor (EGFR) becomes autophosphorylated via tyrosine.
  Evidence (PMID 10635327; Homo sapiens): Initially, an autophosphorylation reaction creates docking sites for several signaling proteins, including a Cbl binding site at tyrosine 1045 of EGFR.

EGFR up-regulates GAB1 by phosphorylation at Tyr406 (DASSQDCyDIPRAFP), Tyr659 (VADERVDyVVVDQQK), Tyr447 (SEELDENyVPMNPNS), Tyr285 (TEADGELyVFNTPSG), Tyr627 (KGDKQVEyLDLDLDS).
  Evidence (PMID 9890893; Homo sapiens, glioblastoma cell, A-431 cell): Gab-1 is a multisubstrate docking protein downstream in the signaling pathways of different receptor tyrosine kinases, including the epidermal growth factor receptor (egfr)the entire protein was phosphorylated by regfr at eight tyrosine residues (y285, y373, y406, y447, y472, y619, y657, and y689).

EGFR up-regulates the activity of GAB1 by phosphorylation at Tyr589 (SHDSEENyVPMNPNL), Tyr307 (MRHVSISyDIPPTPG), Tyr373 (ASDTDSSyCIPTAGM), Tyr472 (EPIQEANyVPMTPGT).
  Evidence (PMID 9890893; Homo sapiens, glioblastoma cell, A-431 cell): Gab-1 is a multisubstrate docking protein downstream in the signaling pathways of different receptor tyrosine kinases, including the epidermal growth factor receptor (egfr)the entire protein was phosphorylated by regfr at eight tyrosine residues (y285, y373, y406, y447, y472, y619, y657, and y689).
  Evidence (PMID 10734310; in vitro): Gab1 is also phosphorylated in response to epidermal growth factor (egf) but is unable to induce tubule formation. nine tyrosines are phosphorylated by both receptors. Three of them (y307, y373, y407) bind phospholipase c-gamma (plc-gamma).

EGFR up-regulates the activity of GRB2 by binding.
  Evidence (PMID 24697349; Homo sapiens): Adaptor protein Grb2 binds phosphotyrosines in the epidermal growth factor (EGF) receptor (EGFR) and thereby links receptor activation to intracellular signaling cascades.
  Evidence (PMID 16729043; in vitro, HeLa cell): We determined interaction partners to all cytosolic tyrosine residues of the four members of the ErbB-receptor family in an unbiased fashion by quantitative proteomics using pull-down experiments with pairs of phosphorylated and nonphosphorylated synthetic peptides. Each receptor had characteristic preferences for interacting proteins and most interaction partners had multiple binding sites on each receptor. EGFR and ErbB4 had several docking sites for Grb2, while ErbB3 was characterized by six binding sites for PI3K.
  Evidence (PMID 7518560; Mus musculus, NIH-3T3 cell): Erbb1 recruites grb2 through sh2 domain;from these studies, we concluded that grb2 binds directly to the egfr at y-1068, to a lesser extent at y-1086, and indirectly at y-1173. Egfr has six binding sites for the adapter protein grb2, and erbb4 has five, each with different binding strength several tyrosine-based motifs recruit a number of signal transducers to the phosphorylated form of erbb1 such as the adaptor proteins growth-factor-receptor bound-2 (grb2) and src-homology-2-containing (shc).

EGFR up-regulates the activity of SHC1 by binding.
  Evidence (PMID 11350724; Homo sapiens): Adaptors such as Shc, Grb2, Crk or the recently characterised Dok-R protein (Jones Dumont 1999) show a modular structure containing protein– protein interaction domains and putative phosphorylation sites and act as signalling platforms which extend the receptor's repertoire of activated intracellular pathways.

EGFR up-regulates SHC1 by binding.
  Evidence (PMID 7518560; Mus musculus, NIH-3T3 cell): Both competition experiments with synthetic phosphopeptides and dephosphorylation protection analysis demonstrated that y-1173 and y-992 are major and minor binding sites, respectively, for shc on the egfr.

EGFR acts, with unknown effect, on GRB2 by phosphorylation at Tyr209 (TGMFPRNyVTPVNRN).
  Evidence (PMID 11726515; Homo sapiens, A-431 cell): Phosphorylation of grb2 by bcr/abl or egf receptor reduced its sh3-dependent binding to sos in vivo, but not its sh2-dependent binding to bcr/abl. Tyr209 within the c-terminal sh3 domain of grb2 was identified as one of the tyrosine phosphorylation sites

EGFR up-regulates the activity of PTPN11 by phosphorylation at Tyr542 (SKRKGHEyTNIKYSL).
  Evidence (PMID 19427850; Homo sapiens): EGFRvIII transformation may be due to the enhanced PTPase activity from higher basal SHP-2 Tyr542 phosphorylation induced by EGFRvIII ( xref ). These results suggest that EGFRvIII expression recruits SHP-2 to an activated complex and induces SHP-2 Tyr542 and its PTPase activity in GBM cells.

SOS1 (Son of sevenless homolog 1) up-regulates the activity of HRAS as a guanine nucleotide exchange factor.
  Evidence (PMID 23132018; Homo sapiens): The enhancement of H-Ras GTP levels induced by oncogenic K-Ras was abrogated when the expression of endogenous Sos was suppressed, implicating Sos as an essential intermediate in the cross talk between oncogenic K-Ras and WT H-Ras.

SOS1 up-regulates KRAS as a guanine nucleotide exchange factor.
  Evidence (PMID 25624485; Homo sapiens; Ras proteins bind GDP/GTP and possess intrinsic GTPase activity.): Because the KRAS-GDP to KRAS-GTP transition catalyzed by the GEF, son of sevenless 1 (SOS1), represents the rate-limiting step for nucleotide exchange, disrupting the activating SOS1/KRAS protein interaction has also been the focus of drug development efforts

SOS1 up-regulates the activity of NRAS as a guanine nucleotide exchange factor.
  Evidence (PMID 11560935; Homo sapiens, neuron): Sos and Ras-GRF are two families of guanine nucleotide exchange factors that activate Ras proteins in cells. Sos proteins are ubiquitously expressed and are activated in response to cell-surface tyrosine kinase stimulation Sos1 and Ras-GRF1 activate the Ras proteins Ha-Ras, N-Ras, and Ki-Ras
  Evidence (PMID 21779497; Homo sapiens): Grb2 binds and activates sos, which then activates ras, and this activates p110 independently of p85.

NRAS (GTPase NRas) up-regulates the activity of BRAF by binding.
  Evidence (PMID 21779497; Homo sapiens): The raf family of proteins (raf-1, a-raf, and b-raf) is serine/threonine kinases that bind to the effector region of ras-gtp, thus inducing translocation of the protein to the plasma membrane. Once there, raf proteins are activated and phosphorylated by different protein kinases.

NRAS up-regulates RAF1 by relocalization.
  Evidence (PMID 21779497; Homo sapiens; Translocation from Cytosol to Membrane): The raf family of proteins (raf-1, a-raf, and b-raf) bind to the effector region of ras-gtp, thus inducing translocation of the protein to the plasma membrane. Once there, raf proteins are activated and phosphorylated by different protein kinases.

HRAS (GTPase HRas) up-regulates BRAF by binding.
  Evidence (PMID 7706312; Mus musculus, NIH-3T3 cell): Association of B-Raf with immobilized Ras occurred independently of prior stimulation of cells with serum, suggesting that primarily the production of GTP-Ras by mitogen stimulation is critical for the formation of B-Raf_GTP-Ras complexes.
  Evidence (PMID 18098337; Homo sapiens): BRAF kinase is a downstream target of KRAS and activates the MAPK pathway.

HRAS up-regulates the activity of BRAF by binding.
  Evidence (PMID 21779497; Homo sapiens): The raf family of proteins (raf-1, a-raf, and b-raf) is serine/threonine kinases that bind to the effector region of ras-gtp, thus inducing translocation of the protein to the plasma membrane. Once there, raf proteins are activated and phosphorylated by different protein kinases.

HRAS up-regulates RAF1 by binding.
  Evidence (PMID 21779497; Homo sapiens): The first RAS effector pathway to be identified was the RAF-MEK-ERK pathway. This pathway is an essential, shared element of mitogenic signaling involving tyrosine kinase receptors, leading to a wide range of cellular responses, including growth, differentiation, inflammation, and apoptosis.23 The RAF family of proteins (Raf-1, A-Raf, and B-Raf) is serine/threonine kinases that bind to the effector region of RAS-GTP, thus inducing translocation of the protein to the plasma membrane.
  Evidence (PMID 9020159; Homo sapiens): We have examined whether the other two members of the Raf family, A-Raf and B-Raf, are regulated in a similar way to Raf-1. A-Raf behaves like Raf-1, being weakly activated by oncogenic Ras more strongly activated by oncogenic Src, and these signals synergize to give maximal activation. B-Raf by contrast is strongly activated by oncogenic Ras alone and is not activated by oncogenic Src.

KRAS (GTPase KRas) up-regulates the activity of BRAF by binding.
  Evidence (PMID 21779497; Homo sapiens): The raf family of proteins (raf-1, a-raf, and b-raf) is serine/threonine kinases that bind to the effector region of ras-gtp, thus inducing translocation of the protein to the plasma membrane. Once there, raf proteins are activated and phosphorylated by different protein kinases.

KRAS up-regulates RAF1 by binding.
  Evidence (PMID 10882715; Homo sapiens): Among other effectors, active ras binds and activates the raf kinase, iniziating a kinase cascade involving serine phosporylation of mek1/2 (mapkk) and tyrosine and threonine phosphorylation of erk1/2. the raf family of proteins (raf-1, a-raf, and b-raf) is serine/threonine kinases that bind to the effector region of ras-gtp, thus inducing translocation of the protein to the plasma membrane. Once there, raf proteins are activated and phosphorylated by different protein kinases.. Association of ras with the mapk kinase kinase, raf, initiates the raf mek erk map kinase cascade.
  Evidence (PMID 16293107; Homo sapiens): Among other effectors, active ras binds and activates the raf kinase, iniziating a kinase cascade involving serine phosporylation of mek1/2 (mapkk) and tyrosine and threonine phosphorylation of erk1/2. the raf family of proteins (raf-1, a-raf, and b-raf) is serine/threonine kinases that bind to the effector region of ras-gtp, thus inducing translocation of the protein to the plasma membrane. Once there, raf proteins are activated and phosphorylated by different protein kinases.. Association of ras with the mapk kinase kinase, raf, initiates the raf mek erk map kinase cascade.

SHC1 (SHC-transforming protein 1) up-regulates the activity of ERK1/2 (protein family) (indirect).
  Evidence (PMID 17673906; Mus musculus, NIH-3T3 cell): We report that upon TGF__ stimulation, the activated TGF__ type I receptor (T_RI) recruits and directly phosphorylates ShcA proteins on tyrosine and serine. This dual phosphorylation results from an intrinsic T_RI tyrosine kinase activity that complements its well_defined serine_threonine kinase function. TGF___induced ShcA phosphorylation induces ShcA association with Grb2 and Sos, thereby initiating the well_characterised pathway linking receptor tyrosine kinases with Erk MAP kinases.

SHC1 up-regulates SOS1 by binding.
  Evidence (PMID 17673906; Mus musculus, 3T3-Swiss albino cell): TGF-beta-induced ShcA phosphorylation induces ShcA association with Grb2 and Sos, thereby initiating the well-characterised pathway linking receptor tyrosine kinases with Erk MAP kinases.

SHC1 up-regulates GRB2 by binding.
  Evidence (PMID 10523831; Sus scrofa, porcine aortic endothelial cell): Phosphorylation of the adapter protein shc by growth factor receptors provides association sites for grb2-sos, thereby activating the ras/map kinase pathway.
  Evidence (PMID 24737791; Homo sapiens, T-lymphocyte, leukemia cell, lymphoma cell): The signaling mechanism utilizes an adaptor protein, shc, which binds to a phosphotyrosine residue on the il-2/15r?, Resulting in activation of grb2 and onto akt via the shc-grb2-gab2-pi3k-akt signaling pathway to increase cell proliferation and/or survival
  Evidence (PMID 17673906; Mus musculus, 3T3-Swiss albino cell): TGF-beta-induced ShcA phosphorylation induces ShcA association with Grb2 and Sos, thereby initiating the well-characterised pathway linking receptor tyrosine kinases with Erk MAP kinases.
  Evidence (PMID 10207047; Homo sapiens, B-lymphocyte): The results indicate that ship, shc, and grb2 form a ternary complex in stimulated b cells, with grb2 stabilizing the interaction between shc and ship. The interactions between shc, grb2, and ship are therefore analogous to the interactions between shc, grb2, and sos. Shc and grb2 may help to localize ship to the cell membrane, regulating ship's inhibitory function following bcr stimulation.

GRB2 (Growth factor receptor-bound protein 2) up-regulates the activity of SOS1 by relocalization.
  Evidence (PMID 10570290; Homo sapiens, U-937 cell; GRB2 associated guanine nucleotide exchange factor Sos activates Ras through the exchange of GDP for GTP): Grb2 binds and activates sos, which then activates ras, and this activates p110 independently of p85.
  Evidence (PMID 8479541; Homo sapiens; GRB2 associated guanine nucleotide exchange factor Sos activates Ras through the exchange of GDP for GTP): Furthermore, our results indicate that the interaction domains of sos1 and grb2 have evolved so as to bind ligands not with maximal strength but with specificities and affinities that maintain cooperativity. Grb2 binds and activates sos, which then activates ras, and this activates p110 independently of p85.
  Evidence (PMID 23452850; Mus musculus, embryonic cell line; GRB2 associated guanine nucleotide exchange factor Sos activates Ras through the exchange of GDP for GTP): Interaction domains of sos1/grb2 are finely tuned for cooperative control of embryonic stem cell fate.

GRB2 up-regulates GAB1 by binding.
  Evidence (PMID 12766170; Homo sapiens; Grb2-associated binding (Gab) scaffolding/adapter proteins are a family of three members including mammalian Gab1, Gab2, and Gab3 that are highly conserved.): The gab1 docking protein forms a platform for the assembly of a multiprotein signaling complex downstream from receptor tyrosine kinases. In general, recruitment of gab1 occurs indirectly, via the adapter protein grb2

PTPN11 (Tyrosine-protein phosphatase non-receptor type 11) up-regulates the activity of ERK1/2 (protein family) (indirect).
  Evidence (PMID 11085989; Homo sapiens): We show here that leptin can activate ERK signaling in thehypothalamus and that this stimulation is likely to occur viatwo pathways, both involving SHP-2.We have shown above that SHP-2 is a positive mediator of ERK activation by ObRb and that this requires both the phosphatase activity and tyrosine phosphorylation of SHP-2. Furthermore,Tyr-985 is required for maximal ERK phosphorylation.

PTPN11 down-regulates the activity of EGFR by dephosphorylation at Tyr1016 (DVVDADEyLIPQQGF).
  Evidence (PMID 14560030; Chlorocebus aethiops, COS cell): Inhibition is achieved through the dephosphorylation of RasGAP binding sites at the level of the plasma membrane. We have identified Tyr992 of the epidermal growth factor receptor (EGFR) to be one such site, since its mutation to Phe renders the EGFR refractory to the effect of dominant-negative SHP2. To our knowledge, this is the first report to outline the site and molecular mechanism of action of SHP2 in EGFR signaling,
  Evidence (PMID 12582165; Chlorocebus aethiops, COS cell): Given that substrate trapping occurred in intact cells and that the interaction was very specific, it is highly likely that egfr and gab1 represent physiological shp2 substrates.To further confirm that phosphotyrosyl proteins trapped by SHP2 are target substrates, we carried out an immunocomplex in vitrophosphatase assay.The WT protein partially dephosphorylated both the EGFR and Gab1, whereas the DM protein did not

PTPN11 down-regulates the activity of GAB1 by dephosphorylation at Tyr659 (VADERVDyVVVDQQK), Tyr589 (SHDSEENyVPMNPNL), Tyr627 (KGDKQVEyLDLDLDS).
  Evidence (PMID 11323411; Homo sapiens): These results suggest that Tyr(P)-627 and Tyr(P)-659 of Gab1 constitute a bisphosphoryl tyrosine-based activation motif (BTAM) that binds and activates SHP2. Thus, physical association of activated SHP2 with Gab1 is necessary and sufficient to mediate the ERK mitogen-activated protein kinase activation. Phosphopeptides derived from Gab1 were dephosphorylated by active SHP2 in vitro.
  Evidence (PMID 10068651; Homo sapiens): Tyrosine phosphorylation of gab2 was induced by stimulation through gp130, il-2r, il-3r, tpor, scfr, and tcr. Gab1 and gab2 were shown to be substrates for shp-2 in vitro.

PTPN11 down-regulates GAB1 by dephosphorylation at Tyr627 (KGDKQVEyLDLDLDS), Tyr659 (VADERVDyVVVDQQK).
  Evidence (PMID 10068651; Homo sapiens): Tyrosine phosphorylation of gab2 was induced by stimulation through gp130, il-2r, il-3r, tpor, scfr, and tcr. Gab1 and gab2 were shown to be substrates for shp-2 in vitro.

PTPN11 up-regulates the activity of NRAS by dephosphorylation at Tyr32 (QNHFVDEyDPTIEDS).
  Evidence (PMID 26617336; Homo sapiens, HEK-293 cell): Here we identify SHP2 as the ubiquitously expressed tyrosine phosphatase that preferentially binds to and dephosphorylates Ras to increase its association with Raf and activate downstream proliferative Ras/ERK/MAPK signalling.

PTPN11 up-regulates the activity of GRB2 by dephosphorylation at Tyr209 (TGMFPRNyVTPVNRN).
  Evidence (PMID 23420874; Homo sapiens): Using an in vitro experiment in which purified full-length wild-type Shp2 (WT Shp2) was incubated with phosphorylated C-SH3 domain of Grb2 we demonstrated that Shp2 can dephosphorylate Grb2 on residue Y209 (XREF_FIG).

PTPN11 up-regulates the activity of HRAS by dephosphorylation at Tyr32 (QNHFVDEyDPTIEDS).
  Evidence (PMID 26617336; Homo sapiens, HEK-293 cell): Here we identify SHP2 as the ubiquitously expressed tyrosine phosphatase that preferentially binds to and dephosphorylates Ras to increase its association with Raf and activate downstream proliferative Ras/ERK/MAPK signalling.

PTPN11 up-regulates the activity of GRB2 by binding.
  Evidence (PMID 11085989; Homo sapiens): SHP-2 is thus a positive regulator of ERK by leptin receptors, and both the adaptor function and the phosphatase activity of SHP-2 are critical for this regulation. Based on these data, we conclude that tyrosinephosphorylation of SHP-2 is a mediator of ERK activation viaTyr-985. This is likely to occur via Grb-2 binding to SHP-2 atthe C terminus followed by activation of the Ras-Raf pathwayas suggested for other signaling systems (55, 56) and morerecently for the leptin receptor (33).

PTPN11 up-regulates the activity of KRAS by dephosphorylation at Tyr32 (QNHFVDEyDPTIEDS).
  Evidence (PMID 26617336; Homo sapiens, HEK-293 cell): Here we identify SHP2 as the ubiquitously expressed tyrosine phosphatase that preferentially binds to and dephosphorylates Ras to increase its association with Raf and activate downstream proliferative Ras/ERK/MAPK signalling.

PTPN11 down-regulates SPRY1 by dephosphorylation.
  Evidence (PMID 16481357; Homo sapiens): These results identify sprouty proteins as in vivo targets of corkscrew/shp-2 tyrosine phosphatases and show how corkscrew/shp-2 proteins can promote rtk signaling by inactivating a feedback inhibitor.

SPRY1 (Protein sprouty homolog 1) down-regulates SOS1 by binding.
  Evidence (PMID 11585837; Homo sapiens): Taken together, these results establish mammalian sprouty proteins as important negative regulators of growth factor signaling and suggest that sprouty proteins act downstream of the grb2.Sos Complex to selectively uncouple growth factor signals from ras activation and the map kinase pathway.

Genes: BRAF, EGFR, ELK1, GAB1, GRB2, HRAS, KRAS, MAP2K1, MAP2K2, MAPK1, MAPK3, NRAS, PPP1CA, PTPN11, RAF1, RIT1, SHC1, SHOC2, SOS1, SPRY1

Pathway: Noonan syndrome
SIGNOR pathway: SIGNOR-NSView

Noonan syndrome is characterized by mildly unusual facial features, short stature, heart defects, bleeding problems, skeletal malformations.Mutations in the PTPN11 gene cause about half of all cases. SOS1 gene mutations cause an additional 10 to 15 percent, and RAF1 and RIT1 genes each account for about 5 percent of cases.